Pathway figure: Therapeutic Mechanism and Key Alkaloids of Uncaria rhynchophylla in Alzheimer’s Disease From the Perspective of Pathophysiological Processes
Paper: Therapeutic Mechanism and Key Alkaloids of Uncaria rhynchophylla in Alzheimer’s Disease From the Perspective of Pathophysiological Processes. Peng Zeng, et al. Front Pharmacol. 2021;12:806984. PMC8715940, F7
Possible Homo sapiens genes, matched automatically to the figure's text: MME, DKK1, WNT1, TNF, INS, FZD2, LRP6, AGER, TNFRSF1A, INSR, ADAM17, GRIN2B, BACE1, CHRM3, PSENEN, PSEN1, NCSTN, APH1A, APH1B, CALM1, CAPN1, PPP3CA, CYCS, BAD, MAPK3, DVL1, RYR3, ITPR1, GSK3B, CDK5R1, PSEN2, EIF2AK3, EIF2AK2, CHUK, MAPK8, IRS1, PIK3CD, PIK3CA, NOS1, ATF4, EIF2S1, CSNK2A1, FRAT1, AXIN1, CSNK1E, CASP7, CASP3, HRAS, MAPK1, MAP2K1, ARAF, MTOR, TRAF2, APC, CASP9, NFKB1, CTNNB1, CSNK1A1, NOS2, PTGS2

Caption: The UR targets involved in the Alzheimer disease pathway (hsa05010) are presented in the mechanistic diagram of AD pathology. The red font targets represent the UR targets involved in the Alzheimer disease pathway. The brownish red numbers 1 to 10 represent the main alkaloids of UR. The gradient color on the left side of UR alkaloids represents its frequencies. The number next to the target indicates the UR alkaloid that can act on the corresponding target.
